Category: Engulfment and cell motility proteins
Organism: Homo sapiens
Source: HGNC, mainclass

Members (3):
1. ELMO1, ELMO2, ELMO3